MNXR171550: reaction in the MetaNetX namespace

Reaction: 2 H(+) + (1R,3R)-chrysanthemate + NADPH = NADP(+) + (1R,3R)-chrysanthemal + H2O
Mass and charge balanced.

The same reaction in each source database:
- Rhea 60716: (1R,3R)-chrysanthemal + NADP(+) + H2O = (1R,3R)-chrysanthemate + NADPH + 2 H(+)
